A human disease entry

Genes
EXT1 (exostosin glycosyltransferase 1)

Name of this disease: Chondrosarcoma
KEGG disease H02902
Category: Cancer

Chondrosarcomas constitute a heterogeneous group of primary bone cancers characterized by hyaline cartilaginous neoplastic tissue. Mutations in EXT1 have been identified in individuals with chondrosarcoma. EXT1 encodes an exostosin glycosyltransferase, and is required for the polymerization of heparan sulfate (HS) chains forming the hyaline cartilage.

Classification
Human diseases in ICD-11 classification > 02 Neoplasms > Malignant neoplasms, except primary neoplasms of lymphoid, haematopoietic, central nervous system or related tissues > Malignant neoplasms, stated or presumed to be primary, of specified sites, except of lymphoid, haematopoietic, central nervous system or related tissues > Malignant mesenchymal neoplasms > 2B50  Chondrosarcoma, primary site

Cross-references
ICD-11: 2B50
MeSH: D002813
OMIM: 215300

References
Hecht JT et al. Hereditary multiple exostoses (EXT): mutational studies of familial EXT1 cases and EXT-associated malignancies. Am J Hum Genet 60:80-6 (1997) PMID:8981950
de Andrea CE et al. Cell cycle deregulation and mosaic loss of Ext1 drive peripheral chondrosarcomagenesis in the mouse and reveal an intrinsic cilia deficiency. J Pathol 236:210-8 (2015) doi:10.1002/path.4510
Chow WA. Chondrosarcoma: biology, genetics, and epigenetics. F1000Res 7:F1000 Faculty Rev-1826 (2018) doi:10.12688/f1000research.15953.1
